Organism: Lactococcus lactis subsp. cremoris SK11
Source: RegPrecise 3
Regulator type: RNA regulatory element
Size: 2 genes in 1 operons
Method: comparative genomics reconstruction; positions are relative to the first gene's start codon

Regulated operons:
Operon rplJ-rplL
  Element: ACGGTTCTAAAAGAA... at -152 (score 81.8)
  rplJ (LACR_1387): LSU ribosomal protein L10p (P0)
  rplL (LACR_1386): LSU ribosomal protein L7/L12 (P1/P2)

Regulon: L10_leader regulon
Biological process: Ribosome biogenesis
Regulator family: RF00557
Regulog: L10_leader - Streptococcaceae
